Curated chemical-gene interactions, Comparative Toxicogenomics Database (part 1 of 7)
Organism: Homo sapiens

The compound results in decreased expression of protein:
- BIRC5, CCND1, CTNNB1, MYLK (PMID 18710790)
- FCGR1A, ITGAM (PMID 25758096)
- PCNA, XIAP (PMID 39334374)
- CCNA2 (PMID 32451092)
- CD274 (PMID 29960019)
- CD70 (PMID 26828592)
- GSTP1 (PMID 19396019)
- HIF1A (PMID 16227395)
- ICAM1 (PMID 31934280)
- MCL1 (PMID 17097560)
- MDM2 (PMID 28785074)
- MYC (PMID 17513607)
- NFE2L2 (PMID 12446695)
- TYR (PMID 28849034)

The compound results in increased expression of protein:
- BAX, CDKN1A, TP53 (PMID 15880691)
- CDKN1B, CDKN2B (PMID 17513607)
- KRT1, LORICRIN (PMID 21524694)
- ACO1 (PMID 22502979)
- AHR (PMID 15572374)
- CDH1 (PMID 22573546)
- CXCL14 (PMID 31734321)
- CYP1A1 (PMID 15698582)
- PCSK9 (PMID 22593575)

The compound results in decreased phosphorylation of protein:
- CCND1, VEGFA, XIAP (PMID 30801954)
- CREB1, FOS (PMID 31790661)
- MAPK1, MAPK3 (PMID 11322385)
- BCL2 (PMID 17097560)
- EIF4E (PMID 26282490)
- MED1 (PMID 25068892)
- MYC (PMID 17828804)
- PPARG (PMID 22593575)
- RB1 (PMID 14516785)

The compound results in decreased expression of mRNA:
- BGLAP, RUNX2, SP7 (PMID 17689939)
- HIF1A, VEGFA (PMID 15169887)
- CD274 (PMID 29960019)
- EGR1 (PMID 12706485)
- KLF6 (PMID 22486562)
- MMP1 (PMID 11414687)
- MMP9 (PMID 19501039)
- STAT1 (PMID 32451092)
- TIMP1 (PMID 10866818)

The compound results in increased expression of mRNA:
- CYP17A1, HSD3B2 (PMID 17138841)
- KRT1, LORICRIN (PMID 21524694)
- CD36 (PMID 27358406)
- CYP11B1 (PMID 22172629)
- CYP11B2 (PMID 15666830)
- CYP1A1 (PMID 20971882)
- TP73 (PMID 15031205)

The compound results in decreased activity of protein:
- MMP1, MMP2, MMP9 (PMID 31790661)
- MAPK1, MYLK (PMID 10733514)
- IL6 (PMID 19401270)
- MAP2K1 (PMID 15179185)
- MAPK3 (PMID 15486966)

The compound results in increased activity of protein:
- ALPI (PMID 16598758)
- CYP17A1 (PMID 17138841)
- HPGD (PMID 19501039)

The compound results in decreased expression of protein modified form:
- MAPK1, MAPK3 (PMID 17492661)
- MYL9 (PMID 18710790)

The compound affects the localization of protein:
- AIFM1 (PMID 15880691)
- NUP88 (PMID 20041180)

The compound results in decreased secretion of protein:
- CSF2 (PMID 10645887)
- VEGFA (PMID 30724446)

The compound results in decreased susceptibility to protein:
- IL1B (PMID 14581482)
- LEP (PMID 19849856)

The compound affects the expression of mRNA:
- MCM6, MCM7 (PMID 14516785)

The compound affects the expression of protein:
- MCM6, MCM7 (PMID 14516785)

The compound results in increased phosphorylation of protein:
- AKT1 (PMID 32298737)

The compound results in decreased expression of protein mutant form:
- CFTR (PMID 15304546)

The compound affects the activity of protein:
- HMOX1 (PMID 12690112)

The compound results in increased secretion of protein:
- IL1B (PMID 27297965)

Interactions in context:
- the compound inhibits the reaction [erucin results in increased expression of ABCC2 mRNA] (PMID 15896333)
- the compound inhibits the reaction [indolo(3,2-b)carbazole results in increased expression of ABCG2 mRNA] (PMID 15917307)
- the compound inhibits the reaction [indolo(3,2-b)carbazole results in increased expression of ABCG2 protein] (PMID 15917307)
- the compound inhibits the reaction [[ABL1 protein results in increased phosphorylation of and results in decreased activity of PPARG protein] which results in increased expression of COL1A1 protein] (PMID 17030193)
- the compound inhibits the reaction [Serotonin results in increased expression of ACAT1 protein] (PMID 16157345)
- the compound inhibits the reaction [lead nitrate results in decreased expression of ACO1 protein] (PMID 22502979)
- the compound inhibits the reaction [Amiodarone results in increased expression of ACTA2 mRNA] (PMID 31071512)
- the compound inhibits the reaction [Amiodarone results in increased expression of ACTA2 protein] (PMID 31071512)
- the compound inhibits the reaction [AGT protein results in increased phosphorylation of MAPK1 protein] (PMID 20523338)
- the compound inhibits the reaction [AGT protein results in increased phosphorylation of MAPK3 protein] (PMID 20523338)
- the compound binds to and results in decreased activity of AHR protein (PMID 12758056, 15917307)
- the compound inhibits the reaction [[AHR protein binds to ARNT protein] which binds to CYP1A1 enhancer] (PMID 15313166)
- the compound inhibits the reaction [AHR protein results in increased expression of CYP1A1 mRNA] (PMID 12758056)
- the compound inhibits the reaction [AHR protein results in increased expression of CYP1B1 mRNA] (PMID 12758056)
- the compound inhibits the reaction [AHR protein results in increased expression of NQO1 mRNA] (PMID 12758056)
- the compound inhibits the reaction [Tetrachlorodibenzodioxin binds to AHR protein] (PMID 15572374)
- the compound promotes the reaction [Tetrachlorodibenzodioxin affects the localization of AHR protein] (PMID 15572374)
- the compound inhibits the reaction [CXCL2 protein results in increased phosphorylation of and results in increased activity of AKT1 protein] (PMID 15608143)
- the compound inhibits the reaction [euscaphic acid inhibits the reaction [Oxygen deficiency results in increased phosphorylation of AKT1 protein]] (PMID 32298737)
- the compound inhibits the reaction [[LM-1685 co-treated with carboxyamido-triazole] results in decreased expression of AKT1 protein modified form] (PMID 15867384)
- the compound inhibits the reaction [Progesterone results in increased phosphorylation of AKT1 protein] (PMID 15358673)
- the compound promotes the reaction [Oxygen deficiency results in increased phosphorylation of AKT1 protein] (PMID 32298737)
- the compound promotes the reaction [tormentic acid promotes the reaction [Oxygen deficiency results in increased phosphorylation of AKT1 protein]] (PMID 32298737)
- the compound promotes the reaction [Methotrexate results in increased activity of ALPI protein] (PMID 16598758)
- the compound inhibits the reaction [Cadmium Chloride results in decreased expression of ALPL mRNA] (PMID 22019892)
- the compound inhibits the reaction [[Clioquinol binds to Copper] which results in increased degradation of APP protein modified form] (PMID 18346929)
- the compound inhibits the reaction [Copper results in increased expression of APP mRNA] (PMID 18583042)
- the compound inhibits the reaction [Ginkgo biloba extract inhibits the reaction [APP protein results in decreased phosphorylation of CREB1 protein]] (PMID 18001288)
- the compound inhibits the reaction [ginkgolide C inhibits the reaction [APP protein results in decreased phosphorylation of CREB1 protein]] (PMID 18001288)
- the compound inhibits the reaction [lipopolysaccharide, E coli O55-B5 results in decreased expression of AQP1 protein] (PMID 21647617)
- the compound inhibits the reaction [EGF protein results in increased expression of AQP3 protein] (PMID 18214481)
- the compound inhibits the reaction [Capsaicin results in increased expression of AR protein] (PMID 19059400)
- the compound inhibits the reaction [OSM protein results in increased activity of AR protein] (PMID 12114440)
- the compound inhibits the reaction [BDNF protein results in increased expression of ARC protein] (PMID 21040763)
- [SB 203580 co-treated with the compound] inhibits the reaction [Anisomycin results in increased phosphorylation of ATF1 protein] (PMID 12660819)
- the compound inhibits the reaction [2-(1'H-indole-3'-carbonyl)thiazole-4-carboxylic acid methyl ester results in increased phosphorylation of ATF2 protein] (PMID 24469321)
- the compound inhibits the reaction [Tetrachlorodibenzodioxin results in increased phosphorylation of ATF2 protein] (PMID 24469321)
- the compound inhibits the reaction [sulindac sulfide results in increased expression of ATF3 mRNA] (PMID 16079301)
- the compound inhibits the reaction [Troglitazone results in increased expression of ATF3 mRNA] (PMID 16079301)
- the compound inhibits the reaction [bisphenol A results in increased expression of ATG12 mRNA] (PMID 34439521)
- the compound inhibits the reaction [bisphenol A results in increased expression of ATG14 mRNA] (PMID 34439521)
- the compound inhibits the reaction [Calcitriol results in increased activity of ATG5 mRNA] (PMID 19748465)
- the compound inhibits the reaction [Genistein results in increased phosphorylation of ATM protein] (PMID 19038232)
- the compound inhibits the reaction [INS protein results in increased expression of ATP1A1 protein] (PMID 22162761)
- the compound inhibits the reaction [[Cadmium Chloride results in increased abundance of Cadmium] which results in increased phosphorylation of AURKB protein] (PMID 33818655)
- the compound inhibits the reaction [Copper results in increased expression of BACE1 mRNA] (PMID 18583042)
- the compound inhibits the reaction [CXCL2 protein results in increased phosphorylation of BAD protein] (PMID 15608143)
- the compound inhibits the reaction [naphtho(1,2-b)furan-4,5-dione results in increased expression of BAD protein] (PMID 19747539)
- the compound inhibits the reaction [Leukotriene B4 results in increased expression of BAX protein] (PMID 15970427)
- the compound inhibits the reaction [Luteolin results in increased expression of BAX protein] (PMID 27474067)
- the compound inhibits the reaction [sodium arsenite results in increased expression of BAX mRNA] (PMID 35142421)
- the compound inhibits the reaction [sodium arsenite results in increased expression of BAX protein] (PMID 35142421)
- the compound promotes the reaction [Docetaxel results in increased expression of BAX protein] (PMID 14506750)
- the compound inhibits the reaction [Luteolin results in decreased expression of BCL2 protein] (PMID 27474067)
- the compound inhibits the reaction [naphtho(1,2-b)furan-4,5-dione results in decreased expression of BCL2 protein] (PMID 19747539)
- the compound inhibits the reaction [sodium arsenite results in decreased expression of BCL2 mRNA] (PMID 35142421)
- the compound inhibits the reaction [sodium arsenite results in decreased expression of BCL2 protein] (PMID 35142421)
- the compound promotes the reaction [Docetaxel results in increased phosphorylation of and results in decreased activity of BCL2 protein] (PMID 14506750)
- [the compound results in decreased phosphorylation of BCL2 protein] which results in increased susceptibility to ABT-737 (PMID 17097560)
- the compound inhibits the reaction [naphtho(1,2-b)furan-4,5-dione results in decreased expression of BCL2L1 protein] (PMID 19747539)
- the compound inhibits the reaction [Arsenic Trioxide results in increased degradation of BCL2L11 protein] (PMID 36509116)
- the compound inhibits the reaction [BDNF protein results in increased phosphorylation of MAPK1 protein] (PMID 21040763)
- the compound inhibits the reaction [BDNF protein results in increased phosphorylation of MAPK3 protein] (PMID 21040763)
- the compound inhibits the reaction [Sodium Fluoride results in increased expression of BDNF protein] (PMID 30130557)
- the compound inhibits the reaction [Aflatoxin B1 results in increased phosphorylation of BECN1 protein] (PMID 34396909)
- the compound inhibits the reaction [bisphenol A results in increased expression of BECN1 mRNA] (PMID 34439521)
- the compound inhibits the reaction [Calcitriol results in increased activity of BECN1 mRNA] (PMID 19748465)
- the compound inhibits the reaction [Quercetin results in increased expression of BGLAP protein] (PMID 24102669)
- the compound inhibits the reaction [Resveratrol results in increased expression of BGLAP mRNA] (PMID 17689939)
- the compound inhibits the reaction [naphtho(1,2-b)furan-4,5-dione results in decreased expression of BIRC5 protein] (PMID 19747539)
- the compound inhibits the reaction [Quercetin results in decreased expression of BIRC5 protein] (PMID 18377872)
- the compound inhibits the reaction [beta-hexachlorocyclohexane results in increased expression of BRCA1 mRNA] (PMID 20206645)
- the compound inhibits the reaction [Estradiol results in increased expression of BRCA1 mRNA] (PMID 20206645)
- the compound inhibits the reaction [o,p'-DDT results in increased expression of BRCA1 mRNA] (PMID 20206645)
- the compound inhibits the reaction [BSG protein results in increased secretion of IL18 protein] (PMID 19561311)
- the compound inhibits the reaction [Tetradecanoylphorbol Acetate results in increased expression of BSG mRNA] (PMID 18647594)
- the compound inhibits the reaction [Tetradecanoylphorbol Acetate results in increased expression of BSG protein] (PMID 18647594)
- the compound inhibits the reaction [C5 protein results in increased phosphorylation of and results in increased activity of MAPK1 protein] (PMID 19346296)
- the compound inhibits the reaction [C5 protein results in increased phosphorylation of and results in increased activity of MAPK3 protein] (PMID 19346296)
- the compound inhibits the reaction [C5 protein results in increased phosphorylation of MAPK1 protein] (PMID 16116186)
- the compound inhibits the reaction [C5 protein results in increased phosphorylation of MAPK3 protein] (PMID 16116186)
- the compound inhibits the reaction [cobaltous chloride results in increased expression of CA9 protein] (PMID 19808899)
- the compound inhibits the reaction [Oxygen deficiency results in increased expression of CA9 protein] (PMID 19808899)
- PTEN protein promotes the reaction [the compound inhibits the reaction [cobaltous chloride results in increased expression of CA9 protein]] (PMID 19808899)
- PTEN protein promotes the reaction [the compound inhibits the reaction [Oxygen deficiency results in increased expression of CA9 protein]] (PMID 19808899)
- the compound inhibits the reaction [acetochlor results in increased expression of CASP3 protein modified form] (PMID 25291404)
- the compound inhibits the reaction [Cisplatin results in increased activity of CASP3 protein] (PMID 20802529)
- the compound inhibits the reaction [Citrinin results in increased activity of CASP3 protein] (PMID 19361540)
- the compound inhibits the reaction [Doxorubicin results in increased activity of CASP3 protein] (PMID 16843435)
- the compound inhibits the reaction [Etoposide results in increased cleavage of CASP3 protein] (PMID 16014620)
- the compound inhibits the reaction [euscaphic acid inhibits the reaction [Oxygen deficiency results in increased cleavage of CASP3 protein]] (PMID 32298737)
- the compound inhibits the reaction [fisetin results in increased activity of CASP3 protein] (PMID 21964635)
- the compound inhibits the reaction [[LM-1685 co-treated with carboxyamido-triazole] results in increased cleavage of CASP3 protein] (PMID 15867384)
- the compound inhibits the reaction [Luteolin results in increased cleavage of CASP3 protein] (PMID 27474067)
- the compound inhibits the reaction [Oxygen deficiency results in increased cleavage of CASP3 protein] (PMID 32298737)
- the compound inhibits the reaction [Pyrogallol results in increased activity of CASP3 protein] (PMID 20191265)
- the compound inhibits the reaction [Quercetin results in increased cleavage of CASP3 protein] (PMID 14688022, 21165570)
- the compound inhibits the reaction [sodium arsenite results in increased expression of CASP3 mRNA] (PMID 35142421)
- the compound inhibits the reaction [sodium arsenite results in increased expression of CASP3 protein] (PMID 35142421)
- the compound inhibits the reaction [sodium arsenite results in increased expression of CASP3 protein modified form] (PMID 35142421)
- the compound promotes the reaction [Arsenic Trioxide results in increased cleavage of CASP3 protein] (PMID 36509116)
- the compound promotes the reaction [malvidin results in increased activity of CASP3 protein] (PMID 15964118)
- the compound promotes the reaction [methyl 5-chloro-4,5-didehydrojasmonate results in increased activity of CASP3 protein] (PMID 20696234)
- the compound promotes the reaction [tormentic acid inhibits the reaction [Oxygen deficiency results in increased cleavage of CASP3 protein]] (PMID 32298737)
- [the compound results in decreased activity of MAP2K1 protein] inhibits the reaction [Doxorubicin results in increased cleavage of CASP3 protein] (PMID 18594523)
- [the compound results in decreased activity of MAP2K1 protein] inhibits the reaction [SOD2 protein affects the reaction [Doxorubicin results in increased cleavage of CASP3 protein]] (PMID 18594523)
- [the compound results in decreased activity of [MAPK1 protein co-treated with MAPK3 protein]] inhibits the reaction [[bisphenol A co-treated with LEP protein] results in decreased activity of CASP3 protein] (PMID 23850738)
- [the compound results in decreased activity of [MAPK1 protein co-treated with MAPK3 protein]] inhibits the reaction [bisphenol A results in decreased activity of CASP3 protein] (PMID 23850738)
- [the compound results in decreased activity of [MAPK1 protein co-treated with MAPK3 protein]] inhibits the reaction [bisphenol A results in decreased expression of CASP3 protein] (PMID 23850738)
- [the compound results in decreased activity of [MAPK1 protein co-treated with MAPK3 protein]] inhibits the reaction [[Estradiol co-treated with LEP protein] results in decreased activity of CASP3 protein] (PMID 23850738)
- [the compound results in decreased activity of [MAPK1 protein co-treated with MAPK3 protein]] inhibits the reaction [Estradiol results in decreased activity of CASP3 protein] (PMID 23850738)
- [the compound results in decreased activity of [MAPK1 protein co-treated with MAPK3 protein]] inhibits the reaction [Estradiol results in decreased expression of CASP3 protein] (PMID 23850738)
- [the compound results in decreased activity of [MAPK1 protein co-treated with MAPK3 protein]] inhibits the reaction [[LEP protein co-treated with bisphenol A] results in decreased expression of CASP3 protein] (PMID 23850738)
- [the compound results in decreased activity of [MAPK1 protein co-treated with MAPK3 protein]] inhibits the reaction [[LEP protein co-treated with Estradiol] results in decreased expression of CASP3 protein] (PMID 23850738)
- 2-(4-nitrophenyl)-4-(4-fluorophenyl)-5-(4-pyridinyl)-1H-imidazole promotes the reaction [the compound promotes the reaction [TNF protein results in increased cleavage of CASP3 protein]] (PMID 11299730)
- the compound inhibits the reaction [Quercetin results in increased cleavage of CASP7 protein] (PMID 14688022)
- the compound inhibits the reaction [fisetin results in increased activity of CASP8 protein] (PMID 21964635)
- the compound inhibits the reaction [Quercetin results in increased cleavage of CASP8 protein] (PMID 21165570)
- the compound inhibits the reaction [[Tobacco Smoke Pollution results in increased phosphorylation of and results in increased activity of MAPK1 protein] promotes the reaction [FAS protein binds to CASP8 protein]] (PMID 20118622)
- the compound inhibits the reaction [[Tobacco Smoke Pollution results in increased phosphorylation of and results in increased activity of MAPK3 protein] promotes the reaction [FAS protein binds to CASP8 protein]] (PMID 20118622)
- the compound promotes the reaction [methyl 5-chloro-4,5-didehydrojasmonate results in increased activity of CASP8 protein] (PMID 20696234)
- the compound inhibits the reaction [acetochlor results in increased cleavage of CASP9 protein] (PMID 25291404)
- the compound inhibits the reaction [euscaphic acid inhibits the reaction [Oxygen deficiency results in increased cleavage of CASP9 protein]] (PMID 32298737)
- the compound inhibits the reaction [Fenretinide results in increased cleavage of CASP9 protein] (PMID 16407847)
- the compound inhibits the reaction [Oxygen deficiency results in increased cleavage of CASP9 protein] (PMID 32298737)
- the compound inhibits the reaction [Pt(O,O'-acac)(gamma-acac)(DMS) results in increased activity of CASP9 protein] (PMID 21420390)
- the compound inhibits the reaction [Quercetin results in increased cleavage of CASP9 protein] (PMID 21165570)
- the compound inhibits the reaction [sodium arsenite results in increased expression of CASP9 mRNA] (PMID 35142421)
- the compound inhibits the reaction [sodium arsenite results in increased expression of CASP9 protein] (PMID 35142421)
- the compound inhibits the reaction [sodium arsenite results in increased expression of CASP9 protein modified form] (PMID 35142421)
- the compound promotes the reaction [methyl 5-chloro-4,5-didehydrojasmonate results in increased activity of CASP9 protein] (PMID 20696234)
- the compound promotes the reaction [tormentic acid inhibits the reaction [Oxygen deficiency results in increased cleavage of CASP9 protein]] (PMID 32298737)
- [the compound results in decreased activity of MAP2K1 protein] inhibits the reaction [Doxorubicin results in increased cleavage of CASP9 protein] (PMID 18594523)
- [the compound results in decreased activity of MAP2K1 protein] inhibits the reaction [SOD2 protein affects the reaction [Doxorubicin results in increased cleavage of CASP9 protein]] (PMID 18594523)
- the compound promotes the reaction [Pyrogallol results in decreased expression of CAT protein] (PMID 20191265)
- the compound inhibits the reaction [diethyl maleate results in increased expression of CBR3 mRNA] (PMID 20806931)
- the compound inhibits the reaction [Dermatophagoides pteronyssinus antigen p 1 results in increased secretion of CCL2 protein] (PMID 10919993)
- the compound inhibits the reaction [Glucose results in increased expression of CCL2 mRNA] (PMID 19132243)
- the compound inhibits the reaction [Glucose results in increased expression of CCL2 protein] (PMID 19132243)
- the compound inhibits the reaction [IL17A protein results in increased expression of CCL2 protein] (PMID 12016129)
- the compound inhibits the reaction [Lipopolysaccharides results in increased expression of CCL2 mRNA] (PMID 26862037)
- the compound inhibits the reaction [Lipopolysaccharides results in increased expression of CCL2 protein] (PMID 26862037)
- the compound inhibits the reaction [melamine results in increased expression of CCL2 mRNA] (PMID 22915474)
- the compound inhibits the reaction [Particulate Matter analog results in decreased secretion of CCL2 protein] (PMID 10919993)
- the compound inhibits the reaction [Vehicle Emissions analog results in decreased secretion of CCL2 protein] (PMID 10919993)
- SB 203580 promotes the reaction [the compound inhibits the reaction [Dermatophagoides pteronyssinus antigen p 1 results in increased secretion of CCL2 protein]] (PMID 10919993)
- SB 203580 promotes the reaction [the compound inhibits the reaction [Particulate Matter analog results in decreased secretion of CCL2 protein]] (PMID 10919993)
- SB 203580 promotes the reaction [the compound inhibits the reaction [Vehicle Emissions analog results in decreased secretion of CCL2 protein]] (PMID 10919993)
- the compound inhibits the reaction [[CCL5 protein binds to and results in increased activity of CCR5 protein] which results in increased expression of SOD1 protein] (PMID 19016906)
- the compound inhibits the reaction [[CXCL8 protein co-treated with CCL5 protein] results in increased expression of KLF5 protein] (PMID 21297082)
- the compound inhibits the reaction [[CXCL8 protein co-treated with CCL5 protein] results in increased phosphorylation of MAPK1 protein] (PMID 21297082)
- the compound inhibits the reaction [[CXCL8 protein co-treated with CCL5 protein] results in increased phosphorylation of MAPK3 protein] (PMID 21297082)
- the compound inhibits the reaction [Dermatophagoides pteronyssinus antigen p 1 results in increased secretion of CCL5 protein] (PMID 10919993)
- the compound inhibits the reaction [Particulate Matter analog results in increased secretion of CCL5 protein] (PMID 10919993)
- the compound inhibits the reaction [Vehicle Emissions analog results in increased secretion of CCL5 protein] (PMID 10919993)
- SB 203580 promotes the reaction [the compound inhibits the reaction [Particulate Matter analog results in decreased secretion of CCL5 protein]] (PMID 10919993)
- SB 203580 promotes the reaction [the compound inhibits the reaction [Vehicle Emissions analog results in decreased secretion of CCL5 protein]] (PMID 10919993)
- the compound inhibits the reaction [Acetylcysteine results in increased expression of CCN1 protein] (PMID 21055460)
- the compound analog inhibits the reaction [TGFB1 protein results in increased expression of CCN2 protein] (PMID 26054450)
- the compound inhibits the reaction [Glucose results in increased expression of CCN2 protein] (PMID 19369054)
- the compound inhibits the reaction [Genistein results in increased phosphorylation of CCNB1 protein] (PMID 19038232)
- the compound inhibits the reaction [ochratoxin A inhibits the reaction [CDK1 protein binds to CCNB1 protein]] (PMID 22230261)
- the compound inhibits the reaction [ochratoxin A results in decreased expression of CCNB1 protein] (PMID 22230261)
- the compound inhibits the reaction [7,8-Dihydro-7,8-dihydroxybenzo(a)pyrene 9,10-oxide results in increased expression of CCND1 mRNA] (PMID 19801633)
- the compound inhibits the reaction [Arsenic Trioxide results in increased expression of CCND1 protein] (PMID 20862710)
- the compound inhibits the reaction [[Cadmium Chloride results in increased abundance of Cadmium] which results in increased expression of CCND1 protein] (PMID 33818655)
- the compound inhibits the reaction [HBEGF protein results in increased expression of CCND1 mRNA] (PMID 31616959)
- the compound inhibits the reaction [Hexachlorobenzene results in increased expression of CCND1 protein] (PMID 26219504)
- the compound inhibits the reaction [kahweol results in decreased expression of CCND1 protein] (PMID 27424123)
- the compound inhibits the reaction [kahweol results in increased phosphorylation of CCND1 protein] (PMID 27424123)
- the compound inhibits the reaction [[LM-1685 co-treated with carboxyamido-triazole] results in decreased expression of CCND1 protein] (PMID 15867384)
- the compound inhibits the reaction [TNF protein results in increased expression of CCNE1 protein] (PMID 17273796)
- the compound inhibits the reaction [Calcitriol results in increased expression of CD14 protein] (PMID 14729647)
- the compound inhibits the reaction [Gefitinib promotes the reaction [Arsenic Trioxide results in increased expression of CD14 protein]] (PMID 20226526)
- the compound inhibits the reaction [Lipopolysaccharides results in increased expression of CD14 protein] (PMID 18180316)
- the compound inhibits the reaction [Berberine results in increased expression of CD36 protein] (PMID 28038998)
- afimoxifene inhibits the reaction [the compound results in increased expression of CD36 protein] (PMID 27358406)
- Tamoxifen inhibits the reaction [the compound results in increased expression of CD36 mRNA] (PMID 27358406)
- the compound inhibits the reaction [Am 580 results in increased expression of CD38 protein] (PMID 16329108)
- the compound inhibits the reaction [Ro 25-6603 results in increased expression of CD38 protein] (PMID 16329108)
- the compound inhibits the reaction [ochratoxin A results in decreased expression of CDC25C protein] (PMID 22230261)
- the compound inhibits the reaction [ochratoxin A results in decreased expression of CDC25C protein modified form] (PMID 22230261)
- the compound inhibits the reaction [Arsenic Trioxide results in increased expression of CDC6 protein] (PMID 20862710)
- the compound inhibits the reaction [[afimoxifene co-treated with EGF protein] results in increased expression of CDH1 protein] (PMID 19593637)
- the compound inhibits the reaction [afimoxifene results in increased expression of CDH1 protein] (PMID 19593637)
- the compound inhibits the reaction [Asbestos, Crocidolite results in decreased expression of CDH1 protein] (PMID 22573546)
- the compound inhibits the reaction [Luteolin results in increased expression of CDH1 protein] (PMID 27474067)
- the compound inhibits the reaction [Tetradecanoylphorbol Acetate results in decreased expression of CDH1 protein] (PMID 25656647)
- the compound inhibits the reaction [bisphenol A results in increased expression of CDH2 protein] (PMID 24997338)
- the compound inhibits the reaction [Estradiol results in increased expression of CDH2 protein] (PMID 24997338)
- the compound inhibits the reaction [Luteolin results in decreased expression of CDH2 protein] (PMID 27474067)

Compound: 2-(2-amino-3-methoxyphenyl)-4H-1-benzopyran-4-one (MeSH C093973)
